heterogeneous nuclear ribonucleoprotein L
KEGG ortholog K13159
Symbol: HNRNPL

## Functional classification
- KEGG Orthology (KO) > Brite Hierarchies > Protein families: genetic information processing > Spliceosome
- Spliceosome > Other splicing related proteins > Spliceosome associated proteins (SAPs) > hnRNP proteins

## Genes in model organisms
- Homo sapiens (human): HNRNPL, HNRNPLL
- Mus musculus (house mouse): Hnrnpl, Hnrnpll
- Drosophila melanogaster (fruit fly): sm
- Caenorhabditis elegans (nematode): hrpl-1
- Rattus norvegicus (rat): Hnrnpll, Hnrnpl
- Danio rerio (zebrafish): hnrnpl, hnrnpl2

## References
- Kuninger DT et al. Human AP-endonuclease 1 and hnRNP-L interact with a nCaRE-like repressor element in the AP-endonuclease 1 promoter. Nucleic Acids Res 30:823-9 (2002) doi:10.1093/nar/30.3.823
